Organism: Aeromonas salmonicida (strain A449)

Sub-pathway: dTMP from thymine
Step 1 of 2: Thymidine phosphorylase, gene deoA (ASA_3654), UniProt A4SRU3, EC 2.4.2.4
  thymidine + phosphate = 2-deoxy-alpha-D-ribose 1-phosphate + thymine [RHEA:16037]
  Function: The enzymes which catalyze the reversible phosphorolysis of pyrimidine nucleosides are involved in the degradation of these compounds and in their utilization as carbon and energy sources, or in the rescue of pyrimidine bases for nucleotide synthesis.
  Evidence for the pathway: by sequence model

Pathway: dTMP biosynthesis via salvage pathway (pyrimidine metabolism) in Aeromonas salmonicida (strain A449).
